Caption: The glutamate/glutamine cycle shown in bold with indication of some of the losses and of replenishment of glutamate by denovo synthesis. Glutamate (Glu) in the presynaptic neuron is packaged into vesicles and released into the ISF during neurotransmission. Most of the glutamate is taken up into the astrocytes by the transporter Eaat1 (glast, Slc1a3) where it is converted to glutamine (Gln) by addition of an NH4+ by the enzyme glutamine synthase (g.s) [, ]. The glutamine is transported into the ISF by Snat3 and/or Snat5 (Slc38a3 and Slc38a5) from which it is taken up into the presynaptic terminals again by a transporter that may be a Snat. The glutamate is then regenerated by glutaminase (g.a). This cycle represents a large turnover of the amide group at the end of the side chain in glutamine, estimated to be 55% of the CMRglc (cerebral metabolic rate of glucose, see Sect. ) for the entire brain in rats amounting to 490 nmol g−1 min−1 (estimated value in humans 280 nmol g−1 min−1) [] (G. A. Dienel, personal communication). However the requirement for NH4+ consumed in the conversion of glutamate to glutamine within the astrocytes is balanced by an equal release of NH4+ in the reverse conversion in neurons. Whether diffusion of NH4+ itself is adequate to transfer the nitrogen from neurons to astrocytes as shown or some other form of N carrier is required remains controversial [, , ]. Regardless, if there were no losses of glutamine or glutamate from the cycle, there would be no need for any fluxes of amino acids into or out of the parenchyma to support glutaminergic neurotransmission. However, there are losses of glutamate and glutamine from the cycle [, , ]. At least in rodents, such losses are made good by de novo synthesis of glutamate in the astrocytes. Estimates of the total rate of loss and of de novo synthesis are around 11% of CMRglc ([, ] (G. A. Dienel, personal communication), i.e. about 0.11 × 0.9 µmol g−1 min−1 ≅ 100 nmol g−1 min−1. The carbon skeletons for the de novo synthesis are derived ultimately from glucose. Glucose is metabolized to two molecules of pyruvate one of which is carboxylated by pyruvate carboxylase (p.c) (thought to be present within the brain only in astrocytes) to form oxaloacetic acid (OAA) a component of the citric acid cycle. Addition of acetyl-CoA from the second pyruvate then forms citrate, which is decarboxylated to form α-ketoglutarate (α-KG). Glutamate is then formed either a by transamination (t.a) of α-ketoglutarate using leucine or other amino acids as source (see e.g. [, , , ], or b by addition of NH4+ [] catalyzed by glutamate dehydrogenase (g.d). The latter is believed to be a minor pathway [, , ]. The source of the amino groups for transamination is considered further in Sect. and Fig. . Data for the pathways involved in glutamate synthesis are much less extensive for human than for rat. Rothman and colleagues [, ] have argued that the α-ketoglutarate is synthesized in astrocytes based on measurements of incorporation of 13C (see [, ]). However, the failure to find a key transaminase in human astrocytes by immunohistochemistry [, ] has cast some doubt on astrocytes being the major site for the conversion from α-ketoglutarate to glutamate. For recent reviews of glutamate synthesis see [, , ]
Paper: Elimination of substances from the brain parenchyma: efflux via perivascular pathways and via the blood–brain barrier. Stephen B. Hladky, et al. Fluids Barriers CNS. 2018;15:30. PMC6194691, Fig. 17
Pathway figure: The glutamate/glutamine cycle shown in bold with indication of some of the losses and of replenishment of glutamate by denovo synthesis
